Possible Homo sapiens genes, matched automatically to the figure's text: TFF3, AKT2, AKT3, AKT1

Caption: Schematic diagram of the protective effects of intestinal trefoil factor on gastric mucosal epithelium. Intestinal trefoil factor (ITF) promoted the proliferation and migration of gastric epithelial cells and preserved integrity of the mucosal epithelium via activating the Akt signaling pathway.
Paper: Pretreatment with intestinal trefoil factor alleviates stress-induced gastric mucosal damage via Akt signaling. Yun Huang, et al. World J Gastroenterol. 2020 Dec 28;26(48):7619-7632. PMC7789054, Figure 5
Pathway figure: Protective effects of intestinal trefoil factor on gastric mucosal epithelium
